Pathway figure: Cross-talk between signal transduction pathways and ER signaling in endocrine resistant breast cancer, with opportunities for targeted intervention
Paper: Femara® and the future: tailoring treatment and combination therapies with Femara. Matthew Ellis, et al. Breast Cancer Res Treat. 2007 Oct;105(Suppl 1):105-115. PMC2001220, F1

Caption: Cross-talk between signal transduction pathways and ER signaling in endocrine resistant breast cancer, with opportunities for targeted intervention. Estrogen (E2)-liganded ER activates E2-regulated genes in classical pathway (thick black arrow), but following long-term tamoxifen therapy resistance can develop with bidirectional cross-talk (gray arrows) between ER and growth factor receptors, with association of membrane bound ER with growth factor receptors, and/or IGFR or EGFR/HER2 activation of ER phosphorylation. Stars show various targeted therapies. AI aromatase inhibitor, SERD selective estrogen receptor down-regulator, MoAb monoclonal antibodies, TKI tyrosine kinase inhibitor, FTI farnesyltransferase inhibitor, CCI cell cycle inhibitor. Reprinted from [] with permission from the American Association for Cancer Research
